HSD5, hydroxysteroid dehydrogenase 5 (Arabidopsis thaliana)

Lipid-related gene in the LIPID MAPS Proteome Database (LMP009643). Gene ID 826593. UniProt Q9T0G0.

Synonyms: AtHSD5; HSD5; hydroxysteroid dehydrogenase 5; T5L19.150; T5L19_150
Alternate names: hydroxysteroid dehydrogenase 5
EC Number: 1.1.1.-
Summary: Encodes a putative hydroxysteroid dehydrogenase (HSD). Genes that encode HSD include: At5g50600 and At5g50700 (HSD1), At3g47350(HSD2), At3g47360(HSD3), At5g50590 and At5g50690(HSD4), At5g50770(HSD6) (Plant Cell Physiology 50:1463). Two copies of HSD1 and HSD4 exist due to a gene duplication event. In Plant Physiology 145:87, At5g50690 is HSD7, At4g10020 is HSD5.
Similarity: Belongs to the short-chain dehydrogenases/reductases (SDR) family. {ECO:0000305}.
Subcellular Location: Membrane {ECO:0000305}; Single-pass type II membrane protein {ECO:0000305}.
Reactome pathways: Glucocorticoid biosynthesis; Metabolism; Metabolism of lipids and lipoproteins; Metabolism of steroid hormones and vitamin D
GO function: oxidoreductase activity (IEA)
GO process: steroid biosynthetic process (IEA)
GO component: integral component of membrane (IEA)
Domains: Glucose/ribitol dehydrogenase; NAD(P)-binding domain; Short-chain dehydrogenase/reductase SDR; Short-chain dehydrogenase/reductase, conserved site